Decrease, circulating testosterone levels leads to Reduction, the ratio of 17beta-estradiol/11-Keto Testosterone in plasma
Key event relationship 3214, AOP-Wiki
Upstream event: Decrease, circulating testosterone levels
Downstream event: Reduction, the ratio of 17beta-estradiol/11-Keto Testosterone in plasma

Part of:
- Androgen receptor agonism leading to reproduction dysfunction （in zebrafish） (AOP 496)